Saccharomyces cerevisiae S288C: transport reactions (part 2 of 2)

Source: YeastCyc

Reactions (part 2 of 2):
- adenine [out] + H+ [out] <=> adenine [in] + H+ [in] (TRANS-RXN0-447; location: out to in, plasma membrane (sensu Fungi))
   enzyme: adenine:proton symport, encoded by FCY2 (YER056C)
- a dipeptide [out] + H+ [out] <=> a dipeptide [in] + H+ [in] (TRANS-RXN0-288; location: out to in, plasma membrane (sensu Fungi))
   enzyme: dipeptide:proton symporter, encoded by PTR2 (YKR093W)
- L-valine [out] => L-valine [in] (TRANS-RXN0-269; location: plasma membrane (sensu Fungi), vacuolar membrane)
   enzyme: leucine/isoleucine/valine transporter, encoded by BAP2 (YBR068C); evidence: computational
   enzyme: valine transporter, encoded by BAP3 (YDR046C); evidence: computational
- H+ [out] + a tripeptide [out] <=> H+ [in] + a tripeptide [in] (TRANS-RXN0-267; location: out to in, plasma membrane (sensu Fungi))
   enzyme: tripeptide:proton symporter, encoded by PTR2 (YKR093W)
- H+ [in] + Zn2+ [out] => H+ [out] + Zn2+ [in] (TRANS-RXN0-200; location: plasma membrane (sensu Fungi), vacuolar membrane)
   enzyme: Zn2+/H+ antiporter, encoded by COT1 (YOR316C); evidence: computational
- ATP [in] + cefoperazone [in] + H2O [in] => ADP [in] + cefoperazone [out] + phosphate [in] + H+ [in] (EC 7.6.2.2; TRANS-RXN-366)
   enzyme: Pleiotropic Drug Resistance, encoded by PDR8 (YLR266C)
- pyruvate [out] + H+ [out] <=> pyruvate [in] + H+ [in] (TRANS-RXN-335; location: out to in, plasma membrane (sensu Fungi))
   enzyme: pyruvate:proton symporter, encoded by JEN1 (YKL217W)
- FAD [out] => FAD [in] (TRANS-RXN-272; location: out to in, plasma membrane (sensu Fungi), rough endoplasmic reticulum membrane)
   enzyme: flavin adenine dinucleotide transporter, encoded by FLC2 (YAL053W), FLC1 (YPL221W)
- maltose [out] + H+ [out] => maltose [in] + H+ [in] (TRANS-RXN-245; location: plasma membrane (sensu Fungi))
   enzyme: maltose:proton symporter, encoded by MPH3 (YJR160C), MPH2 (YDL247W)
   enzyme: MALT maltose permease, encoded by MAL31 (YBR298C); evidence: computational
- ATP [in] + glucosyl-oleandomycin [in] + H2O [in] => ADP [in] + glucosyl-oleandomycin [out] + phosphate [in] + H+ [in] (EC 7.6.2.2; TRANS-RXN-220)
   enzyme: Pleiotropic Drug Resistance, encoded by PDR8 (YLR266C)
- Ca2+ [in] + ATP [in] + H2O [in] => Ca2+ [out] + ADP [in] + phosphate [in] + H+ [in] (EC 7.2.2.10; TRANS-RXN-194; location: out to in, plasma membrane (sensu Fungi), vacuolar membrane, Golgi cisterna membrane, rough endoplasmic reticulum membrane)
   enzyme: P-type calcium transporter, encoded by SPF1 (YEL031W)
   enzyme: Ca2+-exporting  ATPase, encoded by PMC1 (YGL006W)
   enzyme: P-type Ca2+ transporter, encoded by PMR1 (YGL167C)
- Cu2+ [in] + ATP [in] + H2O [in] => Cu2+ [out] + ADP [in] + phosphate [in] + H+ [in] (EC 7.2.2.9; TRANS-RXN-178; location: out to in, endocytic vesicle lumen to cytosol)
   enzyme: P-type Cu2+ transporter, encoded by CCC2 (YDR270W)
- H+ [out] + uracil [out] <=> H+ [in] + uracil [in] (TRANS-RXN-132; location: plasma membrane (sensu Fungi))
   enzyme: uracil permease, encoded by FUR4 (YBR021W); evidence: computational
- 3 H+ [out] + 2 Na+ [in] <=> 2 Na+ [out] + 3 H+ [in] (TRANS-RXN-130; location: out to in, plasma membrane (sensu Fungi), vacuolar membrane)
   enzyme: Na+:H+ antiporter, encoded by VNX1 (YNL321W)
   enzyme: Na+/H+ antiporter, encoded by NHX1 (YDR456W), NHA1 (YLR138W)
- H+ [out] + cytosine [out] => H+ [in] + cytosine [in] (TRANS-RXN-116; location: out to in, plasma membrane (sensu Fungi))
   enzyme: cytosine:proton symport, encoded by FCY2 (YER056C)
- H+ [out] + phosphate [out] <=> H+ [in] + phosphate [in] (TRANS-RXN-114; location: cytosol to mitochondrial lumen, plasma membrane (sensu Fungi))
   enzyme: phosphate:proton symporter, encoded by GIT1 (YCR098C)
   enzyme: phosphate:proton symporter, encoded by PHO84 (YML123C); evidence: experimental, PMID 7851439
- H+ [out] + uridine [out] <=> H+ [in] + uridine [in] (TRANS-RXN-108I; location: plasma membrane (sensu Fungi))
   enzyme: uridine permease, encoded by FUI1 (YBL042C); evidence: computational
- L-arginine [out] <=> L-arginine [in] (RXN66-448; location: plasma membrane (sensu Fungi), vacuolar membrane)
   enzyme: L-arginine transporter, encoded by YPQ1 (YOL092W), YHC3 (YJL059W)
- L-leucine [out] => L-leucine [in] (RXN66-447; location: plasma membrane (sensu Fungi))
   enzyme: leucine/isoleucine/valine transporter, encoded by BAP2 (YBR068C); evidence: computational
- selenite [in] + H+ [out] => selenite [out] + H+ [in] (RXN3O-9967; location: plasma membrane (sensu Fungi), vesicle membrane)
   enzyme: selenite:proton antiporter, encoded by SSU1 (YPL092W); evidence: experimental, PMID 37098949
- L-serine [out] => L-serine [in] (RXN3O-9959; location: plasma membrane (sensu Fungi), cytosol to mitochondrial lumen, vacuolar membrane)
   enzyme: x, encoded by FSF1 (YOR271C)
- sulfoacetate [out] + H+ [out] => sulfoacetate [in] + H+ [in] (RXN3O-9958; location: plasma membrane (sensu Fungi))
   enzyme: sulfoacetate:proton symporter, encoded by YIL166C
- L-cysteate [out] + H+ [out] => L-cysteate [in] + H+ [in] (RXN3O-9957; location: plasma membrane (sensu Fungi))
   enzyme: L-cysteate:proton symporter, encoded by YIL166C
- isethionate [out] + H+ [out] => isethionate [in] + H+ [in] (RXN3O-9956; location: plasma membrane (sensu Fungi))
   enzyme: isethionate:proton symporter, encoded by YIL166C
- taurine [out] + H+ [out] => taurine [in] + H+ [in] (RXN3O-9955; location: plasma membrane (sensu Fungi))
   enzyme: taurine:proton symporter, encoded by YIL166C
- thiosulfate [out] + H+ [out] => thiosulfate [in] + H+ [in] (RXN3O-9954; location: plasma membrane (sensu Fungi))
   enzyme: thiosulfate:proton symporter, encoded by YIL166C
- sulfite [out] + H+ [out] => sulfite [in] + H+ [in] (RXN3O-9953; location: plasma membrane (sensu Fungi))
   enzyme: sulfite:proton symporter, encoded by YIL166C
- methyl α-D-glucoside [out] + H+ [out] => methyl α-D-glucoside [in] + H+ [in] (RXN3O-9952; location: plasma membrane (sensu Fungi))
   enzyme: methyl α-D-glucoside:proton symporter, encoded by MPH3 (YJR160C), MPH2 (YDL247W)
- maltotriose [out] + H+ [out] => maltotriose [in] + H+ [in] (RXN3O-9951; location: plasma membrane (sensu Fungi))
   enzyme: maltotriose:proton symporter, encoded by MPH3 (YJR160C), MPH2 (YDL247W)
- N-carbamoyl-L-aspartate [out] + H+ [out] => N-carbamoyl-L-aspartate [in] + H+ [in] (RXN3O-9950; location: out to in, plasma membrane (sensu Fungi))
   enzyme: N-carbamoyl-L-aspartate:proton symporter, encoded by DAL5 (YJR152W)
- allantoate [out] + H+ [out] => allantoate [in] + H+ [in] (RXN3O-9949; location: out to in, plasma membrane (sensu Fungi))
   enzyme: allantoate:proton symporter, encoded by DAL5 (YJR152W)
- biotin [out] + H+ [out] => biotin [in] + H+ [in] (RXN3O-9948; location: out to in, plasma membrane (sensu Fungi))
   enzyme: x, encoded by VHT1 (YGR065C)
- Ca2+ [out] + H+ [in] => Ca2+ [in] + H+ [out] (RXN3O-9946; location: out to in, plasma membrane (sensu Fungi), vacuolar membrane)
   enzyme: calcium:proton antiporter, encoded by VCX1 (YDL128W)
- nicotinate [out] + H+ [out] => nicotinate [in] + H+ [in] (RXN3O-9942; location: out to in, plasma membrane (sensu Fungi))
   enzyme: nicotinate:proton symporter, encoded by TNA1 (YGR260W)
- ATP [in] + a factor [in] + H2O [in] => ADP [in] + a factor [out] + phosphate [in] + H+ [in] (EC 7.6.2; RXN3O-9941; location: out to in, plasma membrane (sensu Fungi))
   enzyme: ABC-type a factor exporter, encoded by STE6 (YKL209C)
- sulfite [in] + H+ [out] => sulfite [out] + H+ [in] (RXN3O-9940; location: plasma membrane (sensu Fungi), vesicle membrane)
   enzyme: sulfite:proton antiporter, encoded by SSU1 (YPL092W)
- Mn2+ [out] + H+ [out] => Mn2+ [in] + H+ [in] (RXN3O-9939; location: out to in, plasma membrane (sensu Fungi), vacuolar membrane)
   enzyme: manganese:proton symporter, encoded by SMF2 (YHR050W)
   enzyme: manganese(II) symporter, encoded by SMF1 (YOL122C)
- fluconazole [in] + H+ [out] => fluconazole [out] + H+ [in] (RXN3O-9934; location: plasma membrane (sensu Fungi), vesicle membrane)
   enzyme: fluconazole:proton antiporter, encoded by AZR1 (YGR224W)
- 10-N-nonyl acridine orange [in] + H+ [out] => 10-N-nonyl acridine orange [out] + H+ [in] (RXN3O-9933; location: plasma membrane (sensu Fungi), vesicle membrane)
   enzyme: 10-N-nonyl acridine orange:proton antiport, encoded by SGE1 (YPR198W)
- spermine [out] + H+ [in] <=> spermine [in] + H+ [out] (RXN3O-9930; location: plasma membrane (sensu Fungi), vacuolar membrane)
   enzyme: spermine:proton antiporter, encoded by TPO4 (YOR273C), TPO1 (YLL028W), TPO2 (YGR138C), TPO3 (YPR156C)
- Cu2+ [in] + H+ [out] => Cu2+ [out] + H+ [in] (RXN3O-9929; location: plasma membrane (sensu Fungi))
   enzyme: copper:proton antiporter, encoded by QDR2 (YIL121W)
- Mn2+ [in] + ATP [in] + H2O [in] => Mn2+ [out] + ADP [in] + phosphate [in] + H+ [in] (EC 7.2.2; RXN3O-9927; location: out to in, plasma membrane (sensu Fungi), vacuolar membrane, Golgi cisterna membrane)
   enzyme: P-type Mn2+ transporter, encoded by PMR1 (YGL167C)
- a drug [in] + ATP [in] + H2O [in] => a drug [out] + ADP [in] + phosphate [in] + H+ [in] (EC 7.6.2; RXN3O-9923; location: out to in, plasma membrane (sensu Fungi))
   enzyme: ATP-type multidrug transporter, encoded by PDR15 (YDR406W)
   enzyme: ABC-type multidrug transporter, encoded by SNQ2 (YDR011W)
   enzyme: x, encoded by PDR5 (YOR153W)
- a carboxylate [in] + ATP [in] + H2O [in] => ADP [in] + a carboxylate [out] + phosphate [in] + H+ [in] (EC 7.6.2; RXN3O-9922; location: out to in, plasma membrane (sensu Fungi))
   enzyme: ABC-type weak acid exporter, encoded by PDR12 (YPL058C)
- ATP [in] + a sterol [out] + H2O [in] => ADP [in] + a sterol [in] + phosphate [in] + H+ [in] (EC 7.6.2; RXN3O-9921; location: out to in, plasma membrane (sensu Fungi))
   enzyme: ABC-type sterol importer, encoded by PDR11 (YIL013C)
   enzyme: ATP-binding cassette sterol transporter, encoded by AUS1 (YOR011W); evidence: computational
- allantoin [out] + H+ [out] => allantoin [in] + H+ [in] (RXN3O-9920; location: out to in, plasma membrane (sensu Fungi))
   enzyme: allantoin:proton symporter, encoded by DAL4 (YIR028W)
- a long-chain fatty acyl-CoA [out] + ATP [in] + H2O [in] => a long-chain fatty acyl-CoA [in] + ADP [in] + phosphate [in] + H+ [in] (EC 7.6.2; RXN3O-9916; location: out to in, vacuolar membrane, cytosol to mitochondrial lumen, peroxisomal membrane)
   enzyme: ABC-type long-chain fatty-acyl-CoA transporter, gene not recorded (protein CPX-1730)
- a peptide [in] + ATP [in] + H2O [in] => a peptide [out] + ADP [in] + phosphate [in] + H+ [in] (EC 7.6.2; RXN3O-9915; location: out to in, vacuolar membrane, cytosol to mitochondrial lumen)
   enzyme: ABC-type peptide transporter, encoded by MDL1 (YLR188W)
- S-adenosyl-L-methionine [out] + H+ [out] => S-adenosyl-L-methionine [in] + H+ [in] (RXN3O-9911; location: plasma membrane (sensu Fungi), vacuolar membrane)
   enzyme: S-adenosylmethionine:proton symporter, encoded by SAM3 (YPL274W); evidence: computational
- S-methyl-L-methionine [out] + H+ [out] => S-methyl-L-methionine [in] + H+ [in] (RXN3O-9910; location: plasma membrane (sensu Fungi), vacuolar membrane)
   enzyme: S-methylmethionine:proton symporter, encoded by MMP1 (YLL061W)
- L-arginine [out] + H+ [out] => L-arginine [in] + H+ [in] (RXN3O-9909; location: plasma membrane (sensu Fungi), vacuolar membrane)
   enzyme: L-arginine:proton symporter, encoded by CAN1 (YEL063C), ALP1 (YNL270C); evidence: computational
- L-lysine [out] + H+ [out] => L-lysine [in] + H+ [in] (RXN3O-9908; location: plasma membrane (sensu Fungi), vacuolar membrane)
   enzyme: L-lysine:proton symporter, encoded by LYP1 (YNL268W)
   enzyme: L-lysine:proton symport, encoded by ALP1 (YNL270C); evidence: computational
- selenite [out] + H+ [out] => selenite [in] + H+ [in] (RXN3O-9906; location: out to in, plasma membrane (sensu Fungi))
   enzyme: selenite:proton symporter, encoded by JEN1 (YKL217W)
- myo-inositol [out] => myo-inositol [in] (RXN3O-9905; location: out to in, plasma membrane (sensu Fungi))
   enzyme: myo-inositol transporter, encoded by ITR1 (YDR497C), ITR2 (YOL103W)
- xylitol [out] <=> xylitol [in] (RXN3O-9904; location: plasma membrane (sensu Fungi))
   enzyme: glycerol uptake/efflux facilitator protein FPS1, gene not recorded; evidence: experimental, PMID 23475614
   enzyme: xylitol uniporter, encoded by HXT15 (YDL245C)
- miltefosine [in] => miltefosine [out] (RXN3O-9903; location: out to in, plasma membrane (sensu Fungi))
   enzyme: miltefosine exporter, encoded by HXT13 (YEL069C)
- D-sorbitol [out] => D-sorbitol [in] (RXN3O-9902; location: out to in, plasma membrane (sensu Fungi))
   enzyme: D-sorbitol uniporter, encoded by HXT17 (YNR072W), HXT16 (YJR158W), HXT15 (YDL245C)
   enzyme: D-sorbiitol uniporter, encoded by HXT13 (YEL069C)
- D-mannitol [out] => D-mannitol [in] (RXN3O-9901; location: out to in, plasma membrane (sensu Fungi))
   enzyme: D-mannitol uniporter, encoded by HXT17 (YNR072W), HXT16 (YJR158W), HXT15 (YDL245C), HXT13 (YEL069C)
- D-fructose [out] => D-fructose [in] (RXN3O-9900; location: out to in, plasma membrane (sensu Fungi))
   enzyme: fructose transporter, encoded by SNF3 (YDL194W)
   enzyme: D-fructose uniporter, encoded by HXT11 (YOL156W)
- D-mannose [out] => D-mannose [in] (RXN3O-9899; location: out to in, plasma membrane (sensu Fungi))
   enzyme: mannose transporter, encoded by SNF3 (YDL194W)
   enzyme: D-mannose uniporter, encoded by HXT11 (YOL156W)
   enzyme: low-affinity glucose/mannose transporter HXT1, encoded by HXT1 (YHR094C)
- D-glucose [out] => D-glucose [in] (RXN3O-9898; location: out to in, plasma membrane (sensu Fungi))
   enzyme: glucose transporter, encoded by SNF3 (YDL194W), RGT2 (YDL138W)
   enzyme: D-glucose uniporter, encoded by HXT11 (YOL156W), HXT7 (YDR342C), HXT6 (YDR343C), HXT5 (YHR096C), HXT4 (YHR092C), HXT3 (YDR345C), HXT2 (YMR011W)
- D-galactose [out] => D-galactose [in] (RXN3O-9897; location: out to in, plasma membrane (sensu Fungi))
   enzyme: D-galactose uniporter, encoded by HXT11 (YOL156W), GAL2 (YLR081W)
- 2 1-(sn-glycero-3-phospho)-1D-myo-inositol [out] + H+ [out] => 2 1-(sn-glycero-3-phospho)-1D-myo-inositol [in] + H+ [in] (RXN3O-9892; location: plasma membrane (sensu Fungi))
   enzyme: glycerophosphoinositol:proton symporter, encoded by GIT1 (YCR098C)
- 2 sn-glycero-3-phosphocholine [out] + H+ [out] => 2 sn-glycero-3-phosphocholine [in] + H+ [in] (RXN3O-9891; location: plasma membrane (sensu Fungi))
   enzyme: glycerophosphocholine:proton symporter, encoded by GIT1 (YCR098C)
- 2 glutathione [in] + H+ [out] => 2 glutathione [out] + H+ [in] (RXN3O-9890; location: out to in, plasma membrane (sensu Fungi), vacuolar membrane)
   enzyme: glutathione:proton antiporter, encoded by GEX2 (YKR106W), GEX1 (YCL073C)
- Cu+ [out] + H+ [out] => Cu+ [in] + H+ [in] (RXN3O-9889; location: out to in, plasma membrane (sensu Fungi))
   enzyme: high-affinity Cu(I) transporter, encoded by CTR1 (YPR124W)
   enzyme: low-affinity Cu(I) transporter, encoded by FET4 (YMR319C)
- hypoxanthine [out] + H+ [out] => hypoxanthine [in] + H+ [in] (RXN3O-9886; location: out to in, plasma membrane (sensu Fungi))
   enzyme: hypoxanthine:proton symport, encoded by FCY2 (YER056C)
- guanine [out] + H+ [out] => guanine [in] + H+ [in] (RXN3O-9885; location: out to in, plasma membrane (sensu Fungi))
   enzyme: guanine:proton symport, encoded by FCY2 (YER056C)
- ATP [in] + H2O [in] + Li+ [in] => ADP [in] + phosphate [in] + Li+ [out] + H+ [in] (EC 7.2.2.3; RXN3O-9883; location: out to in, plasma membrane (sensu Fungi))
   enzyme: P-type Li+ transporter, encoded by ENA1 (YDR040C); evidence: experimental, PMID 7727500, 1657642
- D-or-L-serine [out] + H+ [out] => D-or-L-serine [in] + H+ [in] (RXN3O-9880; location: plasma membrane (sensu Fungi), vacuolar membrane)
   enzyme: L-serine permease, encoded by DIP5 (YPL265W); evidence: computational
- H+ [in] + Co2+ [out] => H+ [out] + Co2+ [in] (RXN3O-9878; location: plasma membrane (sensu Fungi), vacuolar membrane)
   enzyme: Co2+/H+ antiporter, encoded by COT1 (YOR316C); evidence: computational
- L-canavanine [out] + H+ [out] => L-canavanine [in] + H+ [in] (RXN3O-9877; location: plasma membrane (sensu Fungi))
   enzyme: L-cavanine:proton symporter, encoded by CAN1 (YEL063C); evidence: computational
- taurocholate [in] + ATP [in] + H2O [in] => taurocholate [out] + ADP [in] + phosphate [in] + H+ [in] (EC 7.6.2; RXN3O-9862; location: out to in, vacuolar membrane)
   enzyme: taurocholate transport, encoded by YBT1 (YLL048C); evidence: experimental, PMID 19946134
- ammonium [out] + H+ [in] <=> ammonium [in] + H+ [out] (RXN3O-9859; location: plasma membrane (sensu Fungi))
   enzyme: ammonium:proton antiporter, encoded by YOR378W
   enzyme: putative ammonium permease, encoded by ATO3 (YDR384C); evidence: computational
- acetate [in] + H+ [out] => acetate [out] + H+ [in] (RXN3O-9858; location: plasma membrane (sensu Fungi))
   enzyme: acetate/H+ antiporter, encoded by YMR279C, ATR1 (YML116W); evidence: computational
   enzyme: putative acetate permease, encoded by ATO3 (YDR384C); evidence: computational
- L-lysine [in] => L-lysine [out] (RXN3O-9837; location: vacuolar membrane, extracellular space to cytosol)
   enzyme: L-lysine transporter, encoded by YPQ1 (YOL092W), RTC2 (YBR147W)
   enzyme: lysine transporter, encoded by ATG22 (YCL038C); evidence: computational
- Mg2+ [out] <=> Mg2+ [in] (RXN3O-9808; location: plasma membrane (sensu Fungi), cytosol to mitochondrial lumen, vacuolar membrane)
   enzyme: Mg2+ transporter, encoded by ALR2 (YFL050C), ALR1 (YOL130W), MNR2 (YKL064W), MRS2 (YOR334W), MFM1 (YPL060W)
   enzyme: mitochondrial magnesium carrier protein, encoded by YMR166C
- 2 chloride [out] + H+ [in] <=> 2 chloride [in] + H+ [out] (RXN0-2501; location: out to in, plasma membrane (sensu Fungi), Golgi cisterna membrane)
   enzyme: chloride:proton antiporter, encoded by GEF1 (YJR040W)
- Fe2+ [out] + H+ [out] <=> Fe2+ [in] + H+ [in] (RXN0-2421; location: out to in, plasma membrane (sensu Fungi), vacuolar membrane)
   enzyme: iron(II):proton symporter, encoded by SMF3 (YLR034C)
   enzyme: high affinity Fe(II) transporter, encoded by FTH1 (YBR207W)
   enzyme: low-affinity Fe(II) transporter, encoded by FET4 (YMR319C)
   enzyme: high-affinity iron permease, encoded by FTR1 (YER145C)
- L-cysteine [in] => L-cysteine [out] (RXN0-1924; location: plasma membrane (sensu Fungi))
   enzyme: cysteine transporter, encoded by BAP3 (YDR046C); evidence: computational
- Mn2+ [out] <=> Mn2+ [in] (RXN0-16; location: Golgi cisterna membrane, plasma membrane (sensu Fungi))
   enzyme: Mn2+ transporter, encoded by HIP1 (YGR191W), ATX2 (YOR079C)
- Zn2+ [out] <=> Zn2+ [in] (RXN0-12; location: out to in, rough endoplasmic reticulum membrane, plasma membrane (sensu Fungi), vacuolar membrane)
   enzyme: zinc transporter, encoded by ZRT3 (YKL175W), ZRT2 (YLR130C), ZRT1 (YGL255W), YKE4 (YIL023C)
   enzyme: vacuolar zinc transporter, encoded by ZRC1 (YMR243C)
   enzyme: Zn2+ transporter, gene not recorded
- ATP [in] + an oligomycin [in] + H2O [in] => ADP [in] + phosphate [in] + an oligomycin [out] (EC 7.6.2.2; RXN-20868)
   enzyme: ABC-type oligomycin transporter, encoded by YOR1 (YGR281W)
- ATP [in] + H2O [in] + Na+ [in] => ADP [in] + phosphate [in] + Na+ [out] + H+ [in] (EC 7.2.2.4, 7.2.2.3; RXN-17739; location: out to in, plasma membrane (sensu Fungi))
   enzyme: Na+-exporting P-type ATPase, encoded by ENA5 (YDR038C), ENA2 (YDR039C)
   enzyme: P-type Na+ transporter, encoded by ENA1 (YDR040C); evidence: experimental, PMID 7727500, 1657642
- ATP [in] + H2O [in] + 3 H+ [in] <=> ADP [in] + phosphate [in] + 4 H+ [out] (EC 7.1.2.2; ATPSYN-RXN)
   enzyme: V-ATPase, gene not recorded
   enzyme: ATP synthase, gene not recorded
- H+ [in] + ATP [in] + H2O [in] => 2 H+ [out] + ADP [in] + phosphate [in] (EC 7.1.2.1; 3.6.3.6-RXN; location: out to in, plasma membrane (sensu Fungi))
   enzyme: H+-exporting P2-type ATPase, encoded by PMA2 (YPL036W)
   enzyme: H+-ATPase, encoded by PMA1 (YGL008C); cofactors: Mg2+; inhibited by dicyclohexylcarbodiimide, Cu2+, vanadate; evidence: experimental, PMID 2906717
- ATP [in] + a xenobiotic [in] + H2O [in] => ADP [in] + phosphate [in] + a xenobiotic [out] (EC 7.6.2.2; 3.6.3.44-RXN)
   enzyme: Pleiotropic Drug Resistance, encoded by PDR8 (YLR266C)
- Cd2+ [in] + ATP [in] + H2O [in] => Cd2+ [out] + ADP [in] + phosphate [in] + H+ [in] (EC 7.2.2.21; 3.6.3.3-RXN; location: out to in, plasma membrane (sensu Fungi), vacuolar membrane)
   enzyme: P-type ATPase cadmium transporter, encoded by YPK9 (YOR291W)
   enzyme: Cd2+-exporting ATPase, encoded by PCA1 (YBR295W)
- a phospholipid [out] + ATP [in] + H2O [in] => a phospholipid [in] + ADP [in] + phosphate [in] + H+ [in] (EC 7.6.2.1; 3.6.3.1-RXN; location: out to in, plasma membrane (sensu Fungi), golgi lum fun cco cytosol)
   enzyme: phospholipid flippase, gene not recorded (protein CPX-1026)
   enzyme: P-type phospholipid transporter, encoded by NEO1 (YIL048W)
